# 2-[[7-(3,4-dimethoxyphenyl)-5-imidazo[1,2-c]pyrimidinyl]amino]-3-pyridinecarboxamide
Type: chemical
Organism: Homo sapiens
Identifier: CHEBI:91426

Targets:
1. 2-[[7-(3,4-dimethoxyphenyl)-5-imidazo[1,2-c]pyrimidinyl]amino]-3-pyridinecarboxamide (chemical) down-regulates the activity of SYK by chemical inhibition. PMID 30744170